Organism: Homo sapiens

Ligands in cell-cell communication lists:
1. MATN1 (Matrilin-1): listed by Cellinker (via LIANA)

Receptor: ACAN
Protein name: Aggrecan core protein